MNXR203379: reaction in the MetaNetX namespace

Reaction: diphosphate + (-)-isosativene = (2E,6E)-farnesyl diphosphate
Mass and charge balanced.
Compounds:
- diphosphate (MNXM11; chebi:33019), HO7P2, charge -3, SMILES [H]OP(=O)([O-])OP(=O)([O-])[O-]
- (-)-isosativene (MNXM1411860; chebi:231814), C15H24, charge 0, SMILES C=C1[C@@H]2C[C@H]3[C@@H](C2)[C@]1(C)CC[C@H]3C(C)C
- (2E,6E)-farnesyl diphosphate (MNXM1363833; chebi:175763), C15H25O7P2, charge -3, SMILES CC(C)=CCC/C(C)=C/CC/C(C)=C/COP(=O)([O-])OP(=O)([O-])[O-]

The same reaction in each source database:
- Rhea 81543: (2E,6E)-farnesyl diphosphate = (-)-isosativene + diphosphate
